Increased, Kidney Failure leads to Increased Mortality
Key event relationship 2466, AOP-Wiki
Upstream event: Increased, Kidney Failure
Downstream event: Increased Mortality

Part of:
- Oxidation and antagonism of reduced glutathione leading to mortality via acute renal failure (AOP 413)